Pathway: pyridoxine 5'-phosphate biosynthesis
Organism: Brucella abortus biovar 1 (strain 9-941)

Class: Cofactor biosynthesis

Sub-pathway: pyridoxine 5'-phosphate from D-erythrose 4-phosphate
Step 5 of 5: Pyridoxine 5'-phosphate synthase, gene pdxJ (BruAb1_1381), UniProt Q57CC2, EC 2.6.99.2
  3-amino-2-oxopropyl phosphate + 1-deoxy-D-xylulose 5-phosphate = pyridoxine 5'-phosphate + phosphate + 2 H2O + H(+) [RHEA:15265]
  Location: Cytoplasm
  Function: Catalyzes the complicated ring closure reaction between the two acyclic compounds 1-deoxy-D-xylulose-5-phosphate (DXP) and 3-amino-2-oxopropyl phosphate (1-amino-acetone-3-phosphate or AAP) to form pyridoxine 5'-phosphate (PNP) and inorganic phosphate.
  Evidence for the pathway: by sequence model
